Thomsen-Friedenreich antigen + H2O <=> G10607 + [Protein]-L-serine
KEGG reaction R06140

[Equation]
Thomsen-Friedenreich antigen + H2O <=> G10607 + [Protein]-L-serine

[Compounds]
  H2O (C00001, H2O)
  [Protein]-L-serine (C02189, C4H6N2O3R2)

[Enzymes]
  endo-alpha-N-acetylgalactosaminidase (EC 3.2.1.97)

[Comment]
  Same as: R04527

[Cross-references]
  RHEA: 54543
